A pathway in Homo sapiens.

Steps of the pathway (the order is not curated; it follows the arrows of the diagram):
1. KE1215: TRPA1 activation, TRPA1 Receptor -> KE1218: Opening of calcium channel, Calcium influx
2. KE1218: Opening of calcium channel, Calcium influx is linked to [Calcium regulation in cardiac cells]
3. KE1218: Opening of calcium channel, Calcium influx -> KE1220: Trigeminal nerve activation
4. KE1220: Trigeminal nerve activation -> KE1222: SP (Substance P) release, Local increase of SP
5. KE1220: Trigeminal nerve activation -> KE1433: Increased CGRP, neuronal release of CGRP
6. KE1220: Trigeminal nerve activation -> KE1434: Irritation of nasal mucosa inducing sneeze reflex
7. KE1220: Trigeminal nerve activation -> KE1435: Increased neurokinin A (NKA) by neuronal cells
8. KE1222: SP (Substance P) release, Local increase of SP -> KE1226: Increased Respiratory irritability and Chronic Cough,
9. KE1226: Increased Respiratory irritability and Chronic Cough, -> KE1223: Trigeminal and/or vagal nerve excitation causes Airway Hyper-responsiveness,Cough, Dyspnea
10. KE1223: Trigeminal and/or vagal nerve excitation causes Airway Hyper-responsiveness,Cough, Dyspnea is linked to [Airway smooth muscle cell contraction]
11. KE1433: Increased CGRP, neuronal release of CGRP -> KE1226: Increased Respiratory irritability and Chronic Cough,
12. KE1435: Increased neurokinin A (NKA) by neuronal cells -> KE1226: Increased Respiratory irritability and Chronic Cough,

Pathway name: Volatile organic chemicals activate TRPA1 receptor to induce sensory pulmonary irritation
Organism: Homo sapiens. WikiPathways WP5680.
Classified as: respiratory system disease pathway; neuron

Molecular Adverse Outcome Pathway for AOP 196, "Volatile Organic Chemicals Activate TRPA1 Receptor to Induce Sensory Pulmonary Irritation". Key Event nodes and the relationships between them are from AOP-Wiki RDF 97191db (2026-08-01); the green pathway nodes are the molecular pathways mapped to each Key Event and approved in the molAOP Builder (snapshot 2026-08-13).

Linked pathways: Airway smooth muscle cell contraction; Calcium regulation in cardiac cells
Notes on components:
- [Airway smooth muscle cell contraction]: molAOP Builder mapping: medium confidence, causative connection; assessment relationship=causative, basis=likely, specificity=includes, coverage=minor; approved 2026-08-11T12:19:01.029791
- [Calcium regulation in cardiac cells]: molAOP Builder mapping: medium confidence, causative connection; assessment relationship=causative, basis=possible, specificity=includes, coverage=keysteps; approved 2026-08-11T11:50:22.522470
References:
- Martens M et al. (2022) Providing Adverse Outcome Pathways from the AOP-Wiki in a Semantic Web Format to Increase Usability and Accessibility of the Content Appl In Vitro Toxicol. PMID 35388368
- Martens M et al. (2018) Introducing WikiPathways as a Data-Source to Support Adverse Outcome Pathways for Regulatory Risk Assessment of Chemicals and Nanomaterials Front Genet. PMID 30622555